MNXR175720: retinol O-fatty-acyltransferase

Reaction: all-trans-retinol + ACYL-COA = All-trans-Retinyl-Esters + CoA
Not balanced or not checked.
Compounds:
- all-trans-retinol (MNXM1363773; chebi:17336), C20H30O, charge 0, SMILES CC1=C(/C=C/C(C)=C/C=C/C(C)=C/CO)C(C)(C)CCC1
- ACYL-COA (MNXM491059; seedM:cpd22234), C22H31N7O17P3S*, charge -4, SMILES [*]C(=O)SCCNC(=O)CCNC(=O)[C@H](O)C(C)(C)COP(=O)([O-])OP(=O)([O-])OC[C@H]1O[C@@H](N2C=NC3=C(N)N=CN=C32)[C@H](O)[C@@H]1OP(=O)([O-])[O-]
- All-trans-Retinyl-Esters (MNXM491203; seedM:cpd22351), C21H29O2*, charge 0, SMILES [*]C(=O)OC/C=C(C)/C=C/C=C(C)/C=C/C1=C(C)CCCC1(C)C
- CoA (MNXM727276; chebi:57287), C21H32N7O16P3S, charge -4, SMILES CC(C)(COP(=O)([O-])OP(=O)([O-])OC[C@H]1O[C@@H](N2C=NC3=C2N=CN=C3N)[C@H](O)[C@@H]1OP(=O)([O-])[O-])[C@@H](O)C(=O)NCCC(=O)NCCS
EC numbers: 2.3.1.76 (retinol O-fatty-acyltransferase)

The same reaction in each source database:
- ModelSEED rxn20775 (retinol O-fatty-acyltransferase; RETINOL-O-FATTY-ACYLTRANSFERASE-RXN.c; acyl-CoA:retinol O-acyltransferase; retinol acyltransferase; retinol fatty-acyltransferase): Retinol + ACYL-COA = CoA + All-trans-Retinyl-Esters
